NSFL1C (NSFL1 (p97) cofactor (p47))
Signalling relations curated in SPIKE. Organism: Homo sapiens.

Interacts with: TARDBP (IP) [PMID 16169070]; GLMN (IP) [PMID 16169070]; STX5 (IP) [PMID 16189514]; SRP14 (IP) [PMID 16169070]; ANP32A (IP) [PMID 16169070, 16713569]; RPL22 (IP) [PMID 16169070]; LIPE (IP) [PMID 16169070]